EC 3.1.1.41: cephalosporin-C deacetylase

Reaction catalysed:
- cephalosporin C + H2O = deacetylcephalosporin C + acetate + H(+)
Comments:
- Hydrolyzes the acetyl ester bond on the 10-position of the antibiotic cephalosporin C.
Class: Hydrolases (EC 3.-.-.-) > Acting on ester bonds (EC 3.1.-.-) > Carboxylic ester hydrolases (EC 3.1.1.-)
Rhea reactions: cephalosporin C + H2O = deacetylcephalosporin C + acetate + H(+) (RHEA:22596)

Swiss-Prot proteins (2 in 2 organisms):
- Bacillus subtilis (strain 168): cah (P94388)
- Thermotoga maritima (strain ATCC 43589 / DSM 3109 / JCM 10099 / NBRC 100826 / MSB8): axeA (Q9WXT2)
